Organism: Homo sapiens
Source: PhosphoSitePlus regulatory sites

Modified sites with a known effect (2):
- K87 ubiquitylation: QTAVTMGkVTKSMAG | domain Snf7 | function: intracellular localization | process: signaling pathway regulation | note: regulates EGFR localization and degradation, regulates Notch signaling | PMID 29933386
- K90 ubiquitylation: VTMGKVTkSMAGVVK | domain Snf7 | function: intracellular localization | process: signaling pathway regulation | note: regulates EGFR localization and degradation, regulates Notch signaling | PMID 29933386

Protein: CHMP1B (charged multivesicular body protein 1B)
UniProt: Q7LBR1
